EC 1.1.1.27: L-lactate dehydrogenase

Reaction catalysed:
- (S)-lactate + NAD(+) = pyruvate + NADH + H(+)
Other names: L-lactic acid dehydrogenase; L-lactic dehydrogenase
Comments:
- Also oxidizes other (S)-2-hydroxymonocarboxylic acids.
- NADP(+) acts, more slowly, with the animal, but not the bacterial, enzyme.
Class: Oxidoreductases (EC 1.-.-.-) > Acting on the CH-OH group of donors (EC 1.1.-.-) > With NAD(+) or NADP(+) as acceptor (EC 1.1.1.-)
Rhea reactions: (S)-lactate + NAD(+) = pyruvate + NADH + H(+) (RHEA:23444)
Pathways recorded on its proteins:
- Fermentation; pyruvate fermentation to lactate; (S)-lactate from pyruvate (311)

Swiss-Prot proteins (311 in 239 organisms):
- Acetivibrio thermocellus (strain ATCC 27405 / DSM 1237 / JCM 9322 / NBRC 103400 / NCIMB 10682 / NRRL B-4536 / VPI 7372) (Clostridium thermocellum): ldh (Q8KQC4)
- Alligator mississippiensis (American alligator): LDHA (Q9PW06), LDHB (Q9PW05)
- Ambystoma mexicanum (Axolotl): LDHA (Q9W7M6)
- Anas platyrhynchos (Mallard) (Anas boschas): LDHB (P13743)
- Anguilla rostrata (American eel) (Muraena rostrata): ldhb (Q9YGL2)
- Bacillus anthracis: ldh1 (Q81RW4), ldh2 (Q81K80), ldh3 (Q81XJ7)
- Bacillus caldolyticus: ldh (Q59244)
- Bacillus caldotenax: ldh (P10655)
- Bacillus cereus (strain ATCC 10987 / NRS 248): ldh1 (P62047), ldh2 (P62048), ldh3 (P62049)
- Bacillus cereus (strain ATCC 14579 / DSM 31 / CCUG 7414 / JCM 2152 / NBRC 15305 / NCIMB 9373 / NCTC 2599 / NRRL B-3711): ldh1 (Q81EP4), ldh2 (Q816G3), ldh3 (Q815X8)
- Bacillus cereus (strain ZK / E33L): ldh1 (Q63CN1), ldh2 (Q632G8), ldh3 (Q631X2)
- Bacillus licheniformis (strain ATCC 14580 / DSM 13 / JCM 2505 / CCUG 7422 / NBRC 12200 / NCIMB 9375 / NCTC 10341 / NRRL NRS-1264 / Gibson 46): ldh (Q65NP0)
- Bacillus pumilus (strain SAFR-032): ldh (A8F9Q8)
- Bacillus subtilis (strain 168): ldh (P13714)
- Bacillus thuringiensis subsp. konkukian (strain 97-27): ldh1 (Q6HK31), ldh2 (Q6HC14), ldh3 (Q6HBQ8)
- Bacillus velezensis (strain DSM 23117 / BGSC 10A6 / LMG 26770 / FZB42) (Bacillus amyloliquefaciens subsp. plantarum): ldh (A7Z152)
- Bifidobacterium animalis subsp. lactis (strain AD011): ldh (B8DSV5)
- Bifidobacterium longum (strain NCC 2705): ldh1 (P59050), ldh2 (P0CW93)
- Bifidobacterium longum subsp. longum (strain ATCC 15707 / DSM 20219 / JCM 1217 / NCTC 11818 / E194b): ldh1 (E8MJ15), ldh2 (E8ME30)
- Borrelia garinii subsp. bavariensis (strain ATCC BAA-2496 / DSM 23469 / PBi) (Borreliella bavariensis): ldh (Q662S5)
- Borrelia hermsii (strain HS1 / DAH): ldh (B2S1S1)
- Borrelia turicatae (strain 91E135): ldh (A1QYN6)
- Borreliella afzelii (strain PKo) (Borrelia afzelii): ldh (Q0SP77)
- Borreliella burgdorferi (strain ATCC 35210 / DSM 4680 / CIP 102532 / B31) (Borrelia burgdorferi): ldh (O51114)
- Borreliella burgdorferi (strain ZS7) (Borrelia burgdorferi): ldh (B7J121)
- Bos grunniens (Wild yak) (Bos mutus grunniens): LDHA (A0A1F3)
- Bos taurus (Bovine): LDHAL6B (Q3T056), LDHA (P19858), LDHB (Q5E9B1)
- Botryococcus braunii (Green alga): P93052
- Caenorhabditis elegans: ldh-1 (Q27888)
- Caiman crocodilus apaporiensis (Rio Apaporis caiman): LDHA (Q98SL2), LDHB (Q98SL1)
- Chaenocephalus aceratus (Blackfin icefish) (Chaenichthys aceratus): ldha (P69080)
- Champsocephalus gunnari (Mackerel icefish): ldha (O93541)
- Chionodraco rastrospinosus (Ocellated icefish): ldha (P69081)
- Chloroherpeton thalassium (strain ATCC 35110 / GB-78): ldh (B3QX21)
- Clostridium acetobutylicum (strain ATCC 824 / DSM 792 / JCM 1419 / IAM 19013 / LMG 5710 / NBRC 13948 / NRRL B-527 / VKM B-1787 / 2291 / W): ldh1 (Q97MD1), ldh2 (Q97DC6)
- Clostridium botulinum (strain 657 / Type Ba4): ldh (C3KVF0)
- Clostridium botulinum (strain ATCC 19397 / Type A): ldh (A7FU32)
- Clostridium botulinum (strain Hall / ATCC 3502 / NCTC 13319 / Type A): ldh (A5I1Z6)
- Clostridium botulinum (strain Kyoto / Type A2): ldh (C1FMZ1)
- Clostridium botulinum (strain Langeland / NCTC 10281 / Type F): ldh (A7GDK3)
- Clostridium botulinum (strain Loch Maree / Type A3): ldh (B1L1N3)
- Clostridium botulinum (strain Okra / Type B1): ldh (B1IKX1)
- Clostridium perfringens (strain 13 / Type A): ldh (Q8XP62)
- Clostridium perfringens (strain ATCC 13124 / DSM 756 / JCM 1290 / NCIMB 6125 / NCTC 8237 / Type A): ldh (Q0TUX8)
- Clostridium perfringens (strain SM101 / Type A): ldh (Q0SWR1)
- Clostridium tetani (strain Massachusetts / E88): ldh (Q892U0)
- Columba livia (Rock dove): LDHA (Q9PW07), LDHB (Q9PW04)
- Corynebacterium diphtheriae (strain ATCC 700971 / NCTC 13129 / Biotype gravis): ldh (P62050)
- Corynebacterium efficiens (strain DSM 44549 / YS-314 / AJ 12310 / JCM 11189 / NBRC 100395): ldh (Q8FLV6)
- Corynebacterium glutamicum (strain ATCC 13032 / DSM 20300 / JCM 1318 / BCRC 11384 / CCUG 27702 / LMG 3730 / NBRC 12168 / NCIMB 10025 / NRRL B-2784 / 534): ldh (Q8NLN0)
- Corynebacterium glutamicum (strain R): ldh (A4QHW5)
- Corynebacterium jeikeium (strain K411): ldh (Q4JY42)
- Cupriavidus necator (strain ATCC 17699 / DSM 428 / KCTC 22496 / NCIMB 10442 / H16 / Stanier 337) (Ralstonia eutropha): ldh (Q07251)
- Cutibacterium acnes (strain DSM 16379 / KPA171202) (Propionibacterium acnes): ldh (Q6A9C3)
- Cyprinus carpio (Common carp): ldha (Q9W7K5)
- Danio rerio (Zebrafish) (Brachydanio rerio): ldha (Q9PVK5), ldhba (Q9PVK4), ldhbb (Q6DGK2)
- Deinococcus radiodurans (strain ATCC 13939 / DSM 20539 / JCM 16871 / CCUG 27074 / LMG 4051 / NBRC 15346 / NCIMB 9279 / VKM B-1422 / R1): ldh (P50933)
- Desulforamulus reducens (strain ATCC BAA-1160 / DSM 100696 / MI-1) (Desulfotomaculum reducens): ldh (A4J898)
- Dissostichus eleginoides (Patagonian toothfish) (Dissostichus amissus): ldha (Q9PW61)
- Dissostichus mawsoni (Antarctic cod): ldha (O93544)
- Drosophila melanogaster (Fruit fly): Ldh (Q95028)
- Eleginops maclovinus (Patagonian blennie) (Eleginus maclovinus): ldha (O93542)
- Enterococcus faecalis (strain ATCC 700802 / V583): ldh1 (Q839C1), ldh2 (Q838C9)
- Fervidobacterium nodosum (strain ATCC 35602 / DSM 5306 / Rt17-B1): ldh (A7HM89)
- Fundulus heteroclitus (Killifish) (Mummichog): ldha (Q92055), ldhb (P20373), ldhc (Q06176)
- Fundulus parvipinnis (California killifish): ldhb (P42122)
- Fusobacterium nucleatum subsp. nucleatum (strain ATCC 25586 / DSM 15643 / BCRC 10681 / CIP 101130 / JCM 8532 / KCTC 2640 / LMG 13131 / VPI 4355): ldh (Q8RED8)
- Gallus gallus (Chicken): LDHA (P00340), LDHB (P00337)
- Geobacillus kaustophilus (strain HTA426): ldh (Q5L2S0)
- Geobacillus sp. (strain WCH70): ldh (C5D5V2)
- Geobacillus stearothermophilus (Bacillus stearothermophilus): ldh (P00344)
- Geobacillus thermodenitrificans (strain NG80-2): ldh (A4IKL5)
- Geotalea daltonii (strain DSM 22248 / JCM 15807 / FRC-32) (Geobacter daltonii): ldh (B9LZ61)
- Gillichthys mirabilis (Long-jawed mudsucker): ldha (P69083)
- Gillichthys seta (Shortjaw mudsucker): ldha (P69084)
- Gillisella ampelina (strain ATCC BAA-846 / DSM 112012 / S4) (Agrobacterium vitis): ldh (B9JTR0)
- Gloeobacter violaceus (strain ATCC 29082 / PCC 7421): ldh (Q7NG49)
- Gobionotothen gibberifrons (Humped rockcod) (Notothenia gibberifrons): ldha (O93540)
- Halalkalibacterium halodurans (strain ATCC BAA-125 / DSM 18197 / FERM 7344 / JCM 9153 / C-125) (Bacillus halodurans): ldh (Q9K5Z8)
- Harpagifer antarcticus (Antarctic spiny plunderfish): ldha (O93537)
- Homo sapiens (Human): LDHAL6A (Q6ZMR3), LDHAL6B (Q9BYZ2), LDHA (P00338), LDHB (P07195), LDHC (P07864)
- Hordeum vulgare (Barley): P22988, P22989
- Kosmotoga olearia (strain ATCC BAA-1733 / DSM 21960 / TBF 19.5.1): ldh (C5CGP2)
- Lacticaseibacillus casei (Lactobacillus casei): ldh (P00343)
- Lactiplantibacillus pentosus (Lactobacillus pentosus): ldh (P56511)
- Lactiplantibacillus plantarum (strain ATCC BAA-793 / NCIMB 8826 / WCFS1) (Lactobacillus plantarum): ldh1 (P56512), ldh2 (P59390)
- Lactobacillus acidophilus (strain ATCC 700396 / NCK56 / N2 / NCFM): ldh1 (Q5FMB0), ldh2 (Q5FKK7)
- Lactobacillus delbrueckii subsp. bulgaricus (strain ATCC BAA-365 / Lb-18): ldh (Q04CN9)
- Lactobacillus helveticus (Lactobacillus suntoryeus): ldh (O32765)
- Lactobacillus johnsonii (strain CNCM I-12250 / La1 / NCC 533): ldh1 (P62052), ldh2 (P62053)
- Lactococcus lactis subsp. cremoris (Streptococcus cremoris): ldh1 (P04034), ldh2 (P0C2T6)
- Lactococcus lactis subsp. cremoris (strain MG1363): ldh (P0CI34)
- Lactococcus lactis subsp. cremoris (strain NZ9000): ldh (D8KFT1)
- Lactococcus lactis subsp. lactis (strain IL1403) (Streptococcus lactis): ldh1 (Q01462), ldh2 (Q9CII4), ldh3 (Q9CGG8)
- Latilactobacillus sakei (Lactobacillus sakei): ldh (P50934)
- Latilactobacillus sakei subsp. sakei (strain 23K) (Lactobacillus sakei subsp. sakei): ldh (Q38V71)
- Ligilactobacillus salivarius (strain UCC118) (Lactobacillus salivarius): ldh (Q1WSG2)
- Limosilactobacillus fermentum (strain NBRC 3956 / LMG 18251) (Lactobacillus fermentum): ldh (B2GBW0)
- Limosilactobacillus reuteri (Lactobacillus reuteri): ldh (Q8GMJ0)
- Lindbergichthys nudifrons (Gaudy notothen) (Lepidonotothen nudifrons): ldha (O93545)
- Listeria innocua serovar 6a (strain ATCC BAA-680 / CLIP 11262): ldh1 (Q92F65), ldh2 (Q92BI0)
- Listeria monocytogenes serotype 4b (strain F2365): ldh1 (Q724K3), ldh2 (Q71ZD6)
- Listeria monocytogenes serovar 1/2a (strain ATCC BAA-679 / EGD-e): ldh1 (P33380), ldh2 (Q8Y6Z6)
- Lycodichthys dearborni (Antarctic eelpout) (Rhigophila dearborni): ldha (Q9PW58)
- Macaca fascicularis (Crab-eating macaque) (Cynomolgus monkey): LDHAL6B (Q4R816), LDHA (Q9BE24), LDHB (Q4R5B6)
- Macrococcoides caseolyticum (strain JCSC5402) (Macrococcus caseolyticus): ldh (B9E9F9)
- Malacoplasma penetrans (strain HF-2) (Mycoplasma penetrans): ldh (Q8EUG3)
- Mesomycoplasma hyopneumoniae (Mycoplasma hyopneumoniae): ldh (P0C0J4)
- Mesomycoplasma hyopneumoniae (strain 232) (Mycoplasma hyopneumoniae): ldh (P0C0J2)
- Mesomycoplasma hyopneumoniae (strain 7448) (Mycoplasma hyopneumoniae): ldh (Q4A8M8)
- Mesomycoplasma hyopneumoniae (strain J / ATCC 25934 / NCTC 10110) (Mycoplasma hyopneumoniae): ldh (P0C0J3)
- Mesoplasma florum (strain ATCC 33453 / NBRC 100688 / NCTC 11704 / L1) (Acholeplasma florum): ldh (Q6F0L9)
- Monodelphis domestica (Gray short-tailed opossum): LDHA (Q9XT87), LDHB (Q9XT86)
- Moorella thermoacetica (strain ATCC 39073 / JCM 9320): ldh (Q2RHG3)
- Mus musculus (Mouse): Ldha (P06151), Ldhb (P16125), Ldhc (P00342)
- Mycoplasma capricolum subsp. capricolum (strain California kid / ATCC 27343 / NCTC 10154): ldh (Q2SS50)
- Mycoplasma mobile (strain ATCC 43663 / 163K / NCTC 11711) (Mesomycoplasma mobile): ldh (Q6KIP9)
- Mycoplasma mycoides subsp. mycoides SC (strain CCUG 32753 / NCTC 10114 / PG1): ldh (P62054)
- Mycoplasmoides gallisepticum (strain R(low / passage 15 / clone 2)) (Mycoplasma gallisepticum): ldh (O52354)
- Mycoplasmoides genitalium (strain ATCC 33530 / DSM 19775 / NCTC 10195 / G37) (Mycoplasma genitalium): ldh (P47698)
- Mycoplasmoides pneumoniae (strain ATCC 29342 / M129 / Subtype 1) (Mycoplasma pneumoniae): ldh (P78007)
- Mycoplasmopsis pulmonis (strain UAB CTIP) (Mycoplasma pulmonis): ldh (Q98PG4)
- Nitratidesulfovibrio vulgaris (strain ATCC 29579 / DSM 644 / CCUG 34227 / NCIMB 8303 / VKM B-1760 / Hildenborough) (Desulfovibrio vulgaris): ldh (P62051)
- Nitratidesulfovibrio vulgaris (strain DP4) (Desulfovibrio vulgaris): ldh (A1VG02)
- Notothenia angustata (Rockcod): ldha (P69085)
- Notothenia neglecta (Yellowbelly rockcod) (Notothenia coriiceps neglecta): ldha (O93539)
- Oceanobacillus iheyensis (strain DSM 14371 / CIP 107618 / JCM 11309 / KCTC 3954 / HTE831): ldh (Q8ELF0)
- Oryctolagus cuniculus (Rabbit): LDHA (P13491), LDHB (P13490)
- Pagothenia borchgrevinki (Bald rockcod) (Trematomus borchgrevinki): ldha (P69086)
- Pan troglodytes (Chimpanzee): LDHA (Q5R1W9), LDHB (A5A6N7)
- Parachaenichthys charcoti (Charcot's dragonfish) (Chaenichthys charcoti): ldha (O93538)
- Paranotothenia magellanica (Maori cod) (Gadus magellanicus): ldha (O93543)
- Patagonotothen tessellata (Black southern cod) (Notothenia tessellata): ldha (O93546)
- Pediococcus acidilactici: ldh (Q59645)
- Pediococcus pentosaceus (strain ATCC 25745 / CCUG 21536 / LMG 10740 / 183-1w): ldh (Q03DZ7)
- Pelodiscus sinensis japonicus (Chinese soft-shelled turtle): LDHA (Q98SL0), LDHB (Q98SK9)
- Peribacillus psychrosaccharolyticus (Bacillus psychrosaccharolyticus): ldh1 (P14561), ldh2 (P20619)
- Petromyzon marinus (Sea lamprey): P33571
- Petrotoga mobilis (strain DSM 10674 / SJ95): ldh (A9BGZ9)
- Plasmodium berghei: P84793
- Plasmodium berghei (strain Anka): LDH (Q7SI97)
- Plasmodium falciparum: P13774
- Plasmodium falciparum (isolate CDC / Honduras): Q27743
- Polypterus senegalus (Senegal bichir): ldhb (Q1EG91)
- Pongo abelii (Sumatran orangutan) (Pongo pygmaeus abelii): LDHA (Q5R5F0)
- Priestia megaterium (Bacillus megaterium): ldh (P00345)
- Pseudothermotoga lettingae (strain ATCC BAA-301 / DSM 14385 / NBRC 107922 / TMO) (Thermotoga lettingae): ldh (A8F6M1)
- Python regius (Ball python) (Boa regia): LDHA (Q9W7L3)
- Rattus norvegicus (Rat): Ldha (P04642), Ldhb (P42123), Ldhc (P19629)
- Rhinogobiops nicholsii (Blackeye goby) (Coryphopterus nicholsi): ldha (O93401)
- Rhizopus oryzae (Mucormycosis agent) (Rhizopus arrhizus var. delemar): LDHA (Q9P4B6), LDHB (Q9P4B5)
- Salinibacter ruber (strain DSM 13855 / M31): ldh (Q2S4R2)
- Sceloporus undulatus (Eastern fence lizard) (Stellio undulatus): LDHA (Q9W7L5), LDHB (Q9W7L4)
- Sceloporus woodi (Florida scrub lizard): LDHA (P79912), LDHB (P79913)
- Schizosaccharomyces pombe (strain 972 / ATCC 24843) (Fission yeast): SPAC186.08c (Q9P7P7)
- Selenomonas ruminantium: ldh (Q9EVR0)
- Shouchella clausii (strain KSM-K16) (Alkalihalobacillus clausii): ldh (Q5WE04)
- Sphyraena argentea (Pacific barracuda): ldha (O13276)
- Sphyraena idiastes (Pelican barracuda): ldha (O13277)
- Sphyraena lucasana (Lucas barracuda): ldha (O13278)
- Squalus acanthias (Spiny dogfish): ldha (P00341), ldhb (Q9YI05)
- Staphylococcus aureus (strain COL): ldh1 (Q5HJD7), ldh2 (Q5HCV0)
- Staphylococcus aureus (strain JH1): ldh1 (A6TY25), ldh2 (A6U4Y2)
- Staphylococcus aureus (strain JH9): ldh1 (A5IPA9), ldh2 (A5IW27)
- Staphylococcus aureus (strain MRSA252): ldh1 (Q6GK73), ldh2 (Q6GDK1)
- Staphylococcus aureus (strain MSSA476): ldh1 (Q6GCN4), ldh2 (Q6G674)
- Staphylococcus aureus (strain MW2): ldh1 (P65257), ldh2 (Q8NUM9)
- Staphylococcus aureus (strain Mu3 / ATCC 700698): ldh1 (A7WXP7), ldh2 (A7X6Y1)
- Staphylococcus aureus (strain Mu50 / ATCC 700699): ldh1 (P65255), ldh2 (P65258)
- Staphylococcus aureus (strain N315): ldh1 (P65256), ldh2 (P99119)
- Staphylococcus aureus (strain NCTC 8325 / PS 47): ldh1 (Q2G218), ldh2 (Q2G1Y5)
- Staphylococcus aureus (strain Newman): ldh1 (A6QDL6), ldh2 (A6QK89)
- Staphylococcus aureus (strain USA300 / TCH1516): ldh1 (A8Z0K3), ldh2 (P0C7U6)
- Staphylococcus aureus (strain USA300): ldh1 (Q2FK29), ldh2 (Q2FDQ7)
- Staphylococcus aureus (strain bovine RF122 / ET3-1): ldh1 (Q2YV38), ldh2 (Q2YWF6)
- Staphylococcus carnosus (strain TM300): ldh (B9DN51)
- Staphylococcus epidermidis (strain ATCC 12228 / FDA PCI 1200): ldh (Q8CMZ0)
- Staphylococcus epidermidis (strain ATCC 35984 / DSM 28319 / BCRC 17069 / CCUG 31568 / BM 3577 / RP62A): ldh (Q5HL31)
- Staphylococcus haemolyticus (strain JCSC1435): ldh (Q4L941)
- Staphylococcus saprophyticus subsp. saprophyticus (strain ATCC 15305 / DSM 20229 / NCIMB 8711 / NCTC 7292 / S-41): ldh (Q49YJ3)
- Streptococcus agalactiae serotype III (strain NEM316): ldh (Q8E5N4)
- Streptococcus agalactiae serotype Ia (strain ATCC 27591 / A909 / CDC SS700): ldh (Q3K1C8)
- Streptococcus agalactiae serotype V (strain ATCC BAA-611 / 2603 V/R): ldh (Q8DZY3)
- Streptococcus equi subsp. equi (strain 4047): ldh (C0M7H8)
- Streptococcus equi subsp. zooepidemicus (strain H70): ldh (C0MFB5)
- Streptococcus equi subsp. zooepidemicus (strain MGCS10565): ldh (B4U309)
- Streptococcus equinus (Streptococcus bovis): ldh (Q59828)
- Streptococcus gordonii (strain Challis / ATCC 35105 / BCRC 15272 / CH1 / DL1 / V288): ldh (A8AXK9)
- Streptococcus mutans serotype c (strain ATCC 700610 / UA159): ldh (P26283)
- Streptococcus pneumoniae (strain 70585): ldh (C1C7I6)
- Streptococcus pneumoniae (strain ATCC 700669 / Spain 23F-1): ldh (B8ZQ84)
- Streptococcus pneumoniae (strain ATCC BAA-255 / R6): ldh (P0A3N0)
- Streptococcus pneumoniae (strain Hungary19A-6): ldh (B1IC17)
- Streptococcus pneumoniae (strain JJA): ldh (C1CEH8)
- Streptococcus pneumoniae (strain P1031): ldh (C1CKW1)
- Streptococcus pneumoniae (strain Taiwan19F-14): ldh (C1CR83)
- Streptococcus pneumoniae serotype 19F (strain G54): ldh (B5E4V6)
- Streptococcus pneumoniae serotype 2 (strain D39 / NCTC 7466): ldh (Q04K99)
- Streptococcus pneumoniae serotype 4 (strain ATCC BAA-334 / TIGR4): ldh (P0A3M9)
- Streptococcus pyogenes serotype M1: ldh (P65259)
- Streptococcus pyogenes serotype M12 (strain MGAS2096): ldh (Q1JBQ9)
- Streptococcus pyogenes serotype M12 (strain MGAS9429): ldh (Q1JLP1)
- Streptococcus pyogenes serotype M18 (strain MGAS8232): ldh (P65261)
- Streptococcus pyogenes serotype M2 (strain MGAS10270): ldh (Q1JGU2)
- Streptococcus pyogenes serotype M28 (strain MGAS6180): ldh (Q48TK0)
- Streptococcus pyogenes serotype M3 (strain ATCC BAA-595 / MGAS315): ldh (P0DC18)
- Streptococcus pyogenes serotype M3 (strain SSI-1): ldh (P0DC19)
- Streptococcus pyogenes serotype M4 (strain MGAS10750): ldh (Q1J6L1)
- Streptococcus pyogenes serotype M49 (strain NZ131): ldh (B5XLJ8)
- Streptococcus pyogenes serotype M5 (strain Manfredo): ldh (A2REG9)
- Streptococcus pyogenes serotype M6 (strain ATCC BAA-946 / MGAS10394): ldh (Q5XC59)
- Streptococcus sanguinis (strain SK36): ldh (A3CN70)
- Streptococcus suis (strain 05ZYH33): ldh (A4VVA3)
- Streptococcus suis (strain 98HAH33): ldh (A4W1K6)
- Streptococcus thermophilus: ldh (Q60009)
- Streptococcus thermophilus (strain ATCC BAA-250 / LMG 18311): ldh (Q5M3T6)
- Streptococcus thermophilus (strain ATCC BAA-491 / LMD-9): ldh (Q03K30)
- Streptococcus thermophilus (strain CNRZ 1066): ldh (Q5LZ83)
- Streptococcus uberis (strain ATCC BAA-854 / 0140J): ldh (B9DS53)
- Sus scrofa (Pig): LDHA (P00339), LDHB (P00336), LDHC (Q9TSX5)
- Synechococcus sp. (strain JA-2-3B'a(2-13)) (Cyanobacteria bacterium Yellowstone B-Prime): ldh (Q2JJQ1)
- Synechococcus sp. (strain JA-3-3Ab) (Cyanobacteria bacterium Yellowstone A-Prime): ldh (Q2JRH2)
- Thermoanaerobacter pseudethanolicus (strain ATCC 33223 / 39E) (Clostridium thermohydrosulfuricum): ldh (B0KDA4)
- Thermoanaerobacter sp. (strain X514): ldh (B0K226)
- Thermoanaerobacterium saccharolyticum (strain DSM 8691 / JW/SL-YS485): ldh (Q7X5C9)
- Thermotoga maritima (strain ATCC 43589 / DSM 3109 / JCM 10099 / NBRC 100826 / MSB8): ldh (P16115)
- Thermotoga petrophila (strain ATCC BAA-488 / DSM 13995 / JCM 10881 / RKU-1): ldh (A5IL75)
- Thermotoga sp. (strain RQ2): ldh (B1LAF5)
- Thermus aquaticus: ldh (P13715)
- Thermus caldophilus: ldh (P06150)
- Thermus thermophilus (strain ATCC 27634 / DSM 579 / HB8): ldh (Q5SJA1)
- Thermus thermophilus (strain ATCC BAA-163 / DSM 7039 / HB27): ldh (P62055)
- Toxoplasma gondii: Q27797
- Trachemys scripta elegans (Red-eared slider turtle) (Emys elegans): LDHA (Q9PT43), LDHB (Q9PT42)
- Trematomus bernacchii (Emerald rockcod) (Pseudotrematomus bernacchii): ldha (P69082)
- Treponema denticola (strain ATCC 35405 / DSM 14222 / CIP 103919 / JCM 8153 / KCTC 15104): ldh (P62056)
- Vulpes vulpes (Red fox): LDHC (Q29563)
- Xenopus laevis (African clawed frog): ldha (P42120), ldhb (P42119), ldhc (P42121)
- Zea mays (Maize): P29038
